1a,1b-dihomoprostaglandin F2
Danio rerio, Comparative Toxicogenomics Database, MeSH C011447

Effects on cell and tissue processes:
- [Cadmium affects metabolic process] which results in increased abundance of 1a,1b-dihomoprostaglandin F2, in Intestines (PMID 39288879)
- [[Cadmium co-treated with [Polypropylenes results in increased abundance of Microplastics]] affects metabolic process] which results in increased abundance of 1a,1b-dihomoprostaglandin F2, in Intestines (PMID 39288879)
